KLHL40 (Homo sapiens): relations recorded in Comparative Toxicogenomics Database

KLHL40 is affected by Aflatoxin B2 alpha [PMID 30157460]; benzo[a]pyrene [PMID 27901495]; fonofos [PMID 22847954]; parathion [PMID 22847954]; terbufos [PMID 22847954]; valproic acid [PMID 25979313].